EC 2.7.2.4: aspartate kinase (BRENDA) (part 3 of 6)
Reaction: ATP + L-aspartate = ADP + 4-phospho-L-aspartate
Variants in Arabidopsis thaliana: generation of ak1 mutants, and double mutants from ak-hsdh2 and ak genes. Near-unanimous increases of Asp, Lys, and Ile in the single mutant are not observed in the double mutants at the same age. The Thr increase observed in mutants ak-hsdh1-1, ak-hsdh2-1, and ak-hsdh2-2 single mutants is absent in ak-hsdh2-1/ak1-1 double mutant. In the ak-hsdh2-1/ak1-1 double mutant, both AK1 and AK-HSDH2 transcripts are completely abolished, and there is a 64% decrease in total AK-HSDH transcripts. Simultaneous loss of AK-HSDH2 and monofunctional AK1 or AK2 has an additive effect on the reduction of overall AK activity. The contents of Asp, Lys, and Met in ak1-1, ak2-1, ak3-1, ak-hsdh1-1, ak-hsdh2-1, and ak-hsdh2-2 are significantly higher than those in the wild-type. Increases of Asp, Lys, and Met in ak-hsdh2 are also observed in mutants ak1-1, ak2-1, ak3-1, and ak-hsdh1-1. The Thr increase in ak-hsdh2 is observed in ak-hsdh1-1 but not in ak1-1, ak2-1, or ak3-1. Transcript levels of AK and AK-HSDH genes in leaves of 4-week-old engineered plants, mutant plant phenotypes, overview [Clark 2015]; generation of ak2 mutants, and double mutants from ak-hsdh2 and ak2 genes. Near-unanimous increases of Asp, Lys, and Ile in the single mutant are not observed in the double mutants at the same age, only ak-hsdh2-1/ak2-1 has an increased Asp content. The Thr increase observed in mutants ak-hsdh1-1, ak-hsdh2-1, and ak-hsdh2-2 single mutants is absent in ak-hsdh2-1/ak2-1 double mutant. The contents of Asp, Lys, and Met in ak1-1, ak2-1, ak3-1, ak-hsdh1-1, ak-hsdh2-1, and ak-hsdh2-2 are significantly higher than those in the wild-type. Increases of Asp, Lys, and Met in ak-hsdh2 are also observed in mutants ak1-1, ak2-1, ak3-1, and ak-hsdh1-1. Simultaneous loss of AK-HSDH2 and monofunctional AK1 or AK2 has an additive effect on the reduction of overall AK activity. The Thr increase in ak-hsdh2 is observed in ak-hsdh1-1 but not in ak1-1, ak2-1, or ak3-1. Transcript levels of AK and AK-HSDH genes in leaves of 4-week-old engineered plants, mutant plant phenotypes, overview [Clark 2015]; generation of ak3 mutants, and double mutants from ak-hsdh2 and ak genes. Near-unanimous increases of Asp, Lys, and Ile in the single mutants are not observed in the double mutants at the same age. The ak-hsdh2-1/ak3-1 double mutant still has a high amount of Thr (280% higher than the wild type), and all three double mutants have increased Met contents, overview. The contents of Asp, Lys, and Met in ak1-1, ak2-1, ak3-1, ak-hsdh1-1, ak-hsdh2-1, and ak-hsdh2-2 are significantly higher than those in the wild-type. Increases of Asp, Lys, and Met in ak-hsdh2 are also observed in mutants ak1-1, ak2-1, ak3-1, and ak-hsdh1-1. The Thr increase in ak-hsdh2 is observed in ak-hsdh1-1 but not in ak1-1, ak2-1, or ak3-1. Transcript levels of AK and AK-HSDH genes in leaves of 4-week-old engineered plants, mutant plant phenotypes, overview [Clark 2015]
Subunits in Arabidopsis thaliana: oligomer (? * 93000, SDS-PAGE) [Paris 2002]; tetramer [Paris 2002]
Molecular weight in Arabidopsis thaliana: 93000 Da (? * 93000, SDS-PAGE) [Paris 2002]; 320000 Da (gel filtration, in presence of 5.0 mM L-threonine) [Paris 2002]; 470000 Da (gel filtration) [Paris 2002, Paris 2003]; 53200 Da (gel filtration) [Curien 2007]; 53200 Da (monofunctional AK2, proteins are separated on a 10% polyacrylamide (w/v) slab gel under denaturing conditions and stained with Coomassie brilliant blue R-250) [Curien 2007]; 55100 Da (gel filtration) [Curien 2007]; 55100 Da (monofunctional AK3, proteins are separated on a 10% polyacrylamide (w/v) slab gel under denaturing conditions and stained with Coomassie brilliant blue R-250) [Curien 2007]; 55900 Da (gel filtration) [Curien 2007]; 55900 Da (monofunctional AK1, proteins are separated on a 10% polyacrylamide (w/v) slab gel under denaturing conditions and stained with Coomassie brilliant blue R-250) [Curien 2007]
pI in Arabidopsis thaliana: 6.13 (theoretical pI) [Paris 2002]
Thermal stability in Arabidopsis thaliana: AK3 is highly unstable when stored at room temperature, losing 95% of its activity in 24 h [Curien 2007]; AK1 retaines all activity when stored at room temperature [Curien 2007]; AK2 retaines all activity when stored at room temperature [Curien 2007]; AK3 proves to be highly unstable when stored at room temperature, losing 95% of its activity in 24 h [Curien 2007]; 20 °C (AK3 is highly unstable when stored at room temperature, losing 95% of its activity in 24 h. During this period of time, AK1 and AK2 retained all their activity) [Curien 2007]; 20 °C (in 24 h, AK1 retains all its activity) [Curien 2007]
Stability in Arabidopsis thaliana: pure protein , quickly frozen in N2 can be stored at -80°C for several months without any loss of activity [Curien 2005]; pure protein, quickly frozen in N2 can be stored at -80°C for several months without any loss of activity [Curien 2005]
Storage in Arabidopsis thaliana: -80°C, stored frozen without noticeable loss of enzyme activity [Paris 2002]; -80°C, HEPES buffer, pH 7.5, 1 mM Lys, 10% (v/v) glycerol, several month, without any loss of activity [Curien 2007]; -80°C, HEPES buffer, pH 7.5, 1 mm Lys, 10% (v/v) glycerol, several months [Curien 2007]
Cloning in Arabidopsis thaliana: cDNA located on chromosome 4, cloned in Escherichia coli DH5alpha, overproduced in Escherichia coli BL21pLysS [Paris 2002]; by functional complementation of a Saccharomyces cerevisiae strain mutated in its homoserine dehydrogenase gene (hom6), expression in Escherichia coli, two of the three isolated clones are also able to complement a mutant yeast aspartate kinase gene (hom3), expression of the AK-HSDH gene in Arabidopsis thaliana (meristematic cells, leaves and stamens) [Rognes 2003]; expression in Escherichia coli [Curien 2005]; ligated into pET 23d(+) vector and Escherichia coli strain DH10B for cloning, expression in Escherichia coli BL21 (DE3) pLysS codon+ [Curien 2007]; ligated into pET 23d(+) vector, expressed in Escherichia coli BL21 codon (+) [Curien 2007]
Purification in Arabidopsis thaliana: partial [Heremans 1997]; native and recombinant enzyme [Paris 2002]; on anion exchange column and by gel filtration [Curien 2007]; weak anion exchange chromatography, affinity chromatogrphy for AK1 [Curien 2007]; weak anion exchange chromatography, gel filtration [Curien 2007]
Application in Arabidopsis thaliana: agriculture (enzyme does not exist in animals, good target for conception of new pesticides controlling weeds, fungi and bacteria) [Paris 2002]; upon binding to the inactive AK1-Lys complex, S-adenosyl-L-methionine promotes a slow conformational transition leading to formation of a stable aspartate kinase 1-Lys-S-adenosyl-L-methionine complex. Increase in AK1 apparent affinity for lysine in the presence of S-adenosyl-L-methionine results from the displacement of the unfavorable equilibrium between AK1 and aspartate kinase 1-Lys towards the inactive form, S-adenosyl-L-methionine and Lys binding to AK1 is sequential, with Lys binding preceding S-adenosyl-L-methionine binding [Curien 2007]; upon binding to the inactive AK1Lys complex, S-adenosyl-l-methionine promotes a slow conformational transition leading to formation of a stable aspartate kinase 1LysS-adenosyl-l-methionine complex. Increase in AK1 apparent affinity for lysine in the presence of S-adenosyl-l-methionine results from the displacement of the unfavorable equilibrium between AK1 and aspartate kinase 1Lys towards the inactive form, S-adenosyl-l-methionine and Lys binding to AK1 is sequential, with Lys binding preceding S-adenosyl-l-methionine binding [Curien 2007]
Names used in Arabidopsis thaliana: AK-HSDH [Paris 2002]; aspartokinase-homoserine dehydrogenase [Paris 2002, Paris 2003]; AK [Rognes 2003]; aspartate kinase [Rognes 2003, Curien 2007, Ufaz 2011]; AK-HSDH I [Curien 2005]; aspartate kinase I (also acts as homoserine dehydrogenase (EC 1.1.1.3)) [Curien 2005]; aspartate kinase II (also acts as homoserine dehydrogenase (EC 1.1.1.3)) [Curien 2005]; AK1 [Curien 2007, Clark 2015]; AK2 [Curien 2007, Clark 2015]; AK3 [Curien 2007, Clark 2015]; aspartate kinase 1 [Curien 2007]; aspartate kinase 2 [Curien 2007]; aspartate kinase 3 [Curien 2007]; AK-HSDH1 [Clark 2015]; AK-HSDH2 [Clark 2015]; Asp kinase-homoserine dehydrogenase [Clark 2015]; aspartokinase (UniProt) [Clark 2015]; aspartokinase 2 (UniProt) [Clark 2015]; aspartokinase 3 (UniProt) [Clark 2015]

Protein in Bacillus subtilis: studied in [Truffa-Bachi 1973, Kobashi 2001]; VB217, ATCC6051 [Moir 1977]; chimera composed of the chimeric alpha subunit that comprises the N-terminal catalytic region from Bacillus subtilis AK II and the C-terminal region from Thermus flavus; chimera composed of the chimeric alpha subunit that comprises the N-terminal catalytic region from Bacillus subtilis AK II and the C-terminal region from Thermus flavus, and the beta subunit from Thermus flavus [Kato 2004]; lysC (P08495) (gene lysC) [Wang 2015]
Natural substrates and products in Bacillus subtilis: ATP + L-aspartate <=> ADP + 4-phospho-L-aspartate (physiological role of aspartokinase II is to supply precursors for the amino acid pool) [Truffa-Bachi 1973]; ATP + L-aspartate <=> ADP + 4-phospho-L-aspartate (first specific step in the biosynthesis of L-lysine, L-threonine and L-methionine) [Moir 1977]; ATP + L-aspartate <=> ADP + 4-phospho-L-aspartate (first step of a branched biosynthetic pathway for L-lysine, L-threonine, L-isoleucine and L-methionine, regulated by the end products through feedback inhibition, the 3 aspartate kinases I, II and II are regulated by different end products) [Kobashi 2001]; ATP + L-aspartate -> ADP + phospho-L-aspartate [Kato 2004]; ATP + L-aspartate -> ADP + 4-phospho-L-aspartate [Wang 2015]
Substrates and products in Bacillus subtilis: ATP + L-aspartate <=> ADP + 4-phospho-L-aspartate [Truffa-Bachi 1973, Moir 1977, Kobashi 2001]
Cofactors in Bacillus subtilis: ATP [Wang 2015]
Metals and ions in Bacillus subtilis: K+ [Truffa-Bachi 1973]; Mg2+ (required) [Wang 2015]
Activators (+) in Bacillus subtilis: L-threonine (enhances activity up to 140% at 0.2 mM) [Kato 2004]
Inhibitors (-) in Bacillus subtilis: DL-meso-diaminopimelic acid (aspartokinase I, noncompetitive inhibition) [Truffa-Bachi 1973]; L-lysine [Truffa-Bachi 1973, Moir 1977, Kobashi 2001]; L-threonine (aspartokinase II, competitive inhibition) [Truffa-Bachi 1973]; DL-meso-diaminopimelic acid (ATCC6051, aspartokinase I) [Moir 1977]; threonine has no effect [Moir 1977]; L-threonine [Kobashi 2001]; L-lysine (no inhibition is observed; the truncated protein is no longer inhibited by lysine, even at 10 mM, wild type protein is inhibited by lysine) [Kato 2004]; L-threonine (almost insensitive to threonine) [Kato 2004]
Ki in Bacillus subtilis: 0.1 mM for L-lysine (pH 7.0, 25°C) [Moir 1977]; 1.11 mM for L-threonine [Kato 2004]; 1.28 mM for L-lysine [Kato 2004]
KM in Bacillus subtilis: 3 mM for L-aspartate (aspartokinase I) [Truffa-Bachi 1973]; 17 mM for L-aspartate (aspartokinase II) [Truffa-Bachi 1973]; 0.35 mM for ATP (pH 7.0, 25°C) [Moir 1977]; 1 mM for L-aspartate (pH 7.0, 25°C) [Moir 1977]; 21 mM for L-aspartate (pH 7.0, 30°C) [Kobashi 2001]; 23.5 mM for ATP (pH 7.0, 30°C) [Kobashi 2001]; 3.9 mM for L-aspartate [Kato 2004]; 4.5 mM for ATP [Kato 2004]; 6.5 mM for ATP (wild type) [Kato 2004]; 6.9 mM for ATP [Kato 2004]; 10 mM for L-aspartate (wild type) [Kato 2004]; 10.6 mM for L-aspartate [Kato 2004]
kcat in Bacillus subtilis: 0.333 s-1 for aspartate (pH 7.0, 30°C) [Kobashi 2001]; 11.87 s-1 for ATP [Kato 2004]; 15.25 s-1 for ATP [Kato 2004]; 15.87 s-1 for ATP (wild type) [Kato 2004]
Specific activity in Bacillus subtilis: 30 µmol/min/mg [Moir 1977]; 0.62 µmol/min/mg [Kobashi 2001]; 0.38 µmol/min/mg (truncated protein, which contains only the N-terminal region) [Kato 2004]; 5.9 µmol/min/mg (wild type) [Kato 2004]
Function in Bacillus subtilis: evolution (the enzyme belongs to class II aspartate kinases) [Wang 2015]
Variants in Bacillus subtilis: G10D/G324W (construction of an engineered chimeric mutant enzyme containing the N-terminal catalytic region from Bacillus subtilis AKII and the C-terminal region from Thermus thermophilus AKII, through random mutagenesis and then screened using a high throughput synthetic RNA device which comprises of an L-lysine-sensing riboswitch and a selection module. Of three evolved aspartate kinases, the best mutant BT3 shows 160% increased in vitro activity compared to the wild-type enzyme from Bacillus subtilis. The mutant enzymes is feedback-resistant to L-lysine) [Wang 2015]
Subunits in Bacillus subtilis: heterodimer [Truffa-Bachi 1973]; heterodimer (1 * 17000 + 1 * 43000, alpha and beta subunits, SDS-PAGE) [Moir 1977]; monomer (1 * 50000, SDS-PAGE) [Kobashi 2001]; dimer (alpha2, 2 * 43900, gel filtration, calculated from nucleotide sequence) [Kato 2004]; tetramer (alpha2, beta2, 2 * 42700 + 2 * 18000, gel filtration, ultracentrifugation, calculated from nucleotide sequence) [Kato 2004]; tetramer (alpha2, beta2, 2 * 43700 + 2 * 18500, calculated from nucleotide sequence) [Kato 2004]
Molecular weight in Bacillus subtilis: 125000 Da (aspartokinase II) [Truffa-Bachi 1973]; 250000 Da (aspartokinase I) [Truffa-Bachi 1973]; 17000 Da (1 * 17000 + 1 * 43000, alpha and beta subunits, SDS-PAGE) [Moir 1977]; 43000 Da (1 * 17000 + 1 * 43000, alpha and beta subunits, SDS-PAGE) [Moir 1977]; 115000 Da (aspartokinase II, equilibrium sedimentation) [Moir 1977]; 50000 Da (recombinant protein, expressed in E. coli, gel filtration) [Kobashi 2001]; 18000 Da (alpha2, beta2, 2 * 42700 + 2 * 18000, gel filtration, ultracentrifugation, calculated from nucleotide sequence) [Kato 2004]; 18500 Da (beta subunit, calculated from nucleotide sequence) [Kato 2004]; 42700 Da (alpha subunit, calculated from nucleotide sequence) [Kato 2004]; 43700 Da (alpha subunit, calculated from nucleotide sequence) [Kato 2004]; 43900 Da (alpha subunit, calculated from nucleotide sequence) [Kato 2004]; 60700 Da (alphabeta, calculated from nucleotide sequence) [Kato 2004]; 62200 Da (alphabeta, calculated from nucleotide sequence) [Kato 2004]; 64200 Da (alpha2, gel filtration) [Kato 2004]; 87800 Da (alpha2, calculated from nucleotide sequence) [Kato 2004]; 121400 Da (alpha2, beta2, calculated from nucleotide sequence) [Kato 2004]; 124400 Da (alpha2, beta2, calculated from nucleotide sequence) [Kato 2004]
pH range in Bacillus subtilis: 6-9.5 (aspartokinase I, pH range for 50% activity) [Truffa-Bachi 1973]; 6.5-8.2 (aspartokinase II, pH range for 50% activity) [Truffa-Bachi 1973]
pH stability in Bacillus subtilis: 7.5 (very unstable in 10 mM tris-HCl buffer, stabilized by addition of 500 mM ammoinium sulfate) [Kobashi 2001]
Thermal stability in Bacillus subtilis: 70 °C (AK II loses activity very rapidly with a half-life of 31.5 s) [Kato 2004]; 70 °C (loss of activity with a half-life of 45.7 s) [Kato 2004]; 70 °C (no loss of activity even after 1 h of heat treatment) [Kato 2004]
Storage in Bacillus subtilis: 4°C, refolded enzyme, no loss of activity for 24 h [Moir 1977]; 4°C, all activity is lost in 1 day [Kobashi 2001]
Cloning in Bacillus subtilis: gene yclM introduced into aspartate kinase deficient Escherichia coli cells [Kobashi 2001]; expression in Escherichia coli [Kato 2004]; functional recombinant expression of His-tagged chimeric mutant BT3 in Escherichia coli strain BL21(DE3) [Wang 2015]
Purification in Bacillus subtilis: VB217, aspartokinase II [Moir 1977]; recombinant protein, expressed in Escherichia coli Gif106M1 [Kobashi 2001]
Renaturation in Bacillus subtilis: when renatured after treatment with 6.0 M guanidine hydrochloride 80 to 90% of the original activity regained, renaturation of isolated alpha subunits leads to a lower recovery of activity, 65%, which is increased by about 30% in presence of an equivalent amount of beta subunit [Moir 1977]
Names used in Bacillus subtilis: aspartokinase II [Moir 1977]; aspartate kinase III [Kobashi 2001]; AK II [Kato 2004]; aspartate kinase [Kato 2004]; BT [Kato 2004]; BTT [Kato 2004]; AKII [Wang 2015]; aspartokinase 2 (UniProt) [Wang 2015]

Protein in Corynebacterium pekinense: E0AE72 [Min 2015]; studied in [Han 2018, Han 2019, Gao 2019, Wei 2020]
Natural substrates and products in Corynebacterium pekinense: ATP + L-aspartate -> ADP + 4-phospho-L-aspartate [Min 2015, Han 2018, Gao 2019, Wei 2020]; ATP + L-aspartate => ADP + 4-phospho-L-aspartate [Han 2019]
Substrates and products in Corynebacterium pekinense: ATP + L-aspartate => ADP + 4-phospho-L-aspartate [Han 2019]
Cofactors in Corynebacterium pekinense: ATP [Min 2015]
Metals and ions in Corynebacterium pekinense: Mg2+ (required) [Min 2015]; Mg2+ (1.6 mM used in assay conditions) [Han 2018, Gao 2019]; Mg2+ 1.6 mM used in assay conditions [Han 2019]
Inhibitors (-) in Corynebacterium pekinense: L-lysine (each dimer contains two lysine binding sites, in which one site is exclusively found in the dimer with A and B chains located at the interface between alpha and beta subunits) [Min 2015]; L-methionine [Min 2015]; L-threonine [Min 2015, Wei 2020]; aspartate kinase is an allosteric enzyme, and its activity is inhibited by allosteric inhibitors, such as Lys, Met, and Thr [Min 2015]; L-lysine (85.43% residual activity at 10 mM) [Han 2018]; L-methionine (72.66% residual activity at 5 mM) [Han 2018]; L-threonine (89.76% residual activity at 10 mM) [Han 2018]; L-lysine 85.43% residual activity at 10 mM. The inhibition rate for the single inhibitor is about 10%, this rate is further increased to 65% under the combined action of two inhibitors (Lys+Thr, Lys+Met, and Thr+Met) [Han 2019]; L-methionine 73.72% residual activity at 10 mM. The inhibition rate for a single inhibitor is about 10%, this rate is further increased to 65% under the combined action of two inhibitors (Lys+Thr, Lys+Met, and Thr+Met) [Han 2019]; L-threonine 89.37% residual activity at 5 mM. The inhibition rate for a single inhibitor is about 10%, this rate is further increased to 65% under the combined action of two inhibitors (Lys+Thr, Lys+Met, and Thr+Met) [Han 2019]; L-lysine (40.72% residual activity at 10 mM) [Gao 2019]; L-threonine (61.33% residual activity at 10 mM) [Gao 2019]; L-lysine [Wei 2020]
KM in Corynebacterium pekinense: steady-state kinetics analysis of wild-type and mutant enzymes, overview [Min 2015]; 3.66 mM for L-aspartate (mutant enzyme A380I, at pH 8.0 and 28°C) [Han 2018]; 4.17 mM for L-aspartate (wild type enzyme, at pH 8.0 and 28°C) [Han 2018]; 5.16 mM for ATP (mutant enzyme M372I/T379W, at pH 7.4 and 28°C) [Gao 2019]; 5.77 mM for L-aspartate (mutant enzyme M372I/T379W, at pH 7.4 and 28°C) [Gao 2019]; 6.18 mM for L-aspartate (wild type enzyme, at pH 7.4 and 28°C) [Gao 2019]; 7.93 mM for ATP (wild type enzyme, at pH 7.4 and 28°C) [Gao 2019]; 2.37 mM for L-aspartate (mutant enzyme Y198N/D201M, at pH 7.5 and 25°C) [Wei 2020]; 3.58 mM for L-aspartate (wild type enzyme, at pH 7.5 and 25°C) [Wei 2020]
kcat/KM in Corynebacterium pekinense: 2.01 mM-1 s-1 for L-aspartate (wild type enzyme, at pH 7.4 and 28°C) [Gao 2019]; 14.96 mM-1 s-1 for ATP (wild type enzyme, at pH 7.4 and 28°C) [Gao 2019]; 17.28 mM-1 s-1 for ATP (mutant enzyme M372I/T379W, at pH 7.4 and 28°C) [Gao 2019]; 33.19 mM-1 s-1 for L-aspartate (mutant enzyme M372I/T379W, at pH 7.4 and 28°C) [Gao 2019]
Function in Corynebacterium pekinense: evolution (the enzyme from Corynebacterium pekinense belongs to the class II of aspartate kinases) [Min 2015]; metabolism (aspartate kinase is the key enzyme in the biosynthesis of aspartate derived amino acids) [Min 2015]; catalytic residue Arg169 is an important residue in substrate binding, the catalytic domain, and in inhibitor binding. Arg169 forms a hydrogen bond with Glu92, which functions as the entrance gate. R169, S172, and G171 are key substrate binding residues. Three-dimensional structure analysis and structure homology modelling, overview [Min 2015]; physiological function (aspartate kinase is a multimer and an allosteric enzyme that catalyzes the phosphorylation of aspartate to form aspartyl phosphate. Allosteric regulation (feedback inhibition) of proteins controls the synthesis pathway of this enzyme) [Min 2015]
Variants in Corynebacterium pekinense: R169A (site-directed mutagenesis, the Km for aspartate is decreased compared to the wild-type enzyme) [Min 2015]; R169D (site-directed mutagenesis, the mutant shows 2.57fold higher catalytic activity with aspartate than the wild-type enzyme) [Min 2015]; R169H (site-directed mutagenesis, the mutant shows 2.13fold higher catalytic activity with aspartate than the wild-type enzyme) [Min 2015]; R169P (site-directed mutagenesis, the mutant shows 2.25fold higher catalytic activity with aspartate than the wild-type enzyme) [Min 2015]; R169Y (site-directed mutagenesis, the mutant shows 4.7fold higher catalytic activity with aspartate than the wild-type enzyme. The three-dimensional structure of R169Y is more stable than that of the wild-type) [Min 2015]; A380I (the mutant has 11.32fold higher enzyme activity than the wild type enzyme, enhanced thermal stability and shows weakened inhibition with L-lysine) [Han 2018]; T379 F the mutant shows 2.65fold higher enzymatic activity compared to the wild type enzyme [Han 2019]; T379E the mutant shows 4.66fold higher enzymatic activity compared to the wild type enzyme [Han 2019]; T379K the mutant shows 5.25fold higher enzymatic activity compared to the wild type enzyme [Han 2019]; T379L the mutant shows 9.16fold higher enzymatic activity compared to the wild type enzyme [Han 2019]; M372I/T379W (the mutant shows 16.51fold higher activity, weakened inhibitory effect of L-lysine and significantly improved thermostability as compared to the wild type enzyme) [Gao 2019]; Y198N/D201M (the mutant shows 18.26fold increased activity compared to the wild type enzyme, is less inhibited by L-lysine and L-threonine and activated by Lys + Met, Thr + Met, Lys + Thr + Met at 5 and 10 mM concentration) [Wei 2020]
Subunits in Corynebacterium pekinense: heterotetramer (dimer of dimers, alpha2beta2-type structure, 2 * 47000, alpha-subunit + 2 * 18000, beta-subunit, SDS-PAGE, each dimer contains two lysine binding sites, in which one site is exclusively found in the dimer with A and B chains located at the interface between alpha and beta subunits) [Min 2015]; x * 48000, SDS-PAGE [Han 2018]; monomer 1 * 48000, SDS-PAGE [Han 2019]; monomer (1 * 48000, SDS-PAGE) [Gao 2019]
Molecular weight in Corynebacterium pekinense: 18000 Da [Min 2015]; 47000 Da [Min 2015]; 130000 Da (native PAGE) [Min 2015]
pH optimum in Corynebacterium pekinense: 7 (wild-type enzyme) [Min 2015]; 9 (mutant R169Y) [Min 2015]; 8 [Han 2018, Wei 2020]; 7.5 [Gao 2019]
pH range in Corynebacterium pekinense: 7-9 (the enzyme shows more than 50% activity between pH 7.0 and 9.0) [Han 2018]
Temperature optimum in Corynebacterium pekinense: 26 °C (wild-type enzyme) [Min 2015]; 35 °C (mutant R169Y) [Min 2015]; 26 °C [Han 2018]; 26 [Han 2019]; 28 °C [Gao 2019]; 25 °C [Wei 2020]
Temperature range in Corynebacterium pekinense: 25-27 °C (the enzyme shows more than 50% activity between 25°C and 27°C. At 20°C and 30°C, the enzyme exhibits about 40% and 50% activity, respectively) [Han 2018]; 26-30 °C (more than 50% activity between 26 and 30°C) [Gao 2019]
pH stability in Corynebacterium pekinense: 8 (purified recombinant proteins, 26°C, half-life of the wild-type enzyme is 4.5 h, and the half-life of the mutant R169Y increases to 5.5 h) [Min 2015]
Thermal stability in Corynebacterium pekinense: 26 °C (purified recombinant proteins, pH 8.0, half-life of the wild-type enzyme is 4.5 h, and the half-life of the mutant R169Y increases to 5.5 h) [Min 2015]; 28-40 °C (the half-life of the wild type enzyme at 28°C and 30°C is 3.8 h and 2.5 h, respectively. The wild type enzyme is almost inactive after 4 h at 35°C and 40°C) [Gao 2019]; 25 °C (the wild type enzyme has a half-life of 4.66 h at 25°C) [Wei 2020]
Crystal structure in Corynebacterium pekinense: crystal structures analysis, overview [Min 2015]
Cloning in Corynebacterium pekinense: sequence comparisons, recombinant expression of wild-type and mutant enzymes [Min 2015]; expressed in Escherichia coli BL21 cells [Han 2019, Gao 2019]
Purification in Corynebacterium pekinense: Ni-Sepharose column chromatography, and Superdex 200 gel filtration [Han 2018]; Ni Sepharose column chromatography [Han 2019]; nickel ion affinity column chromatography [Gao 2019]
Names used in Corynebacterium pekinense: aspartokinase [Han 2018, Han 2019, Gao 2019]
KM (mM) in Corynebacterium pekinense: 3.67 L-aspartate mutant enzyme T379L, at pH 8.0 and 26°C [Han 2019]; 4.17 L-aspartate wild type enzyme, at pH 8.0 and 26°C [Han 2019]
Temperature Range [°C] in Corynebacterium pekinense: 25 28 the enzyme shows more than 50% activity between 25°C and 28°C [Han 2019]
Temperature Stability [°C] in Corynebacterium pekinense: 26 the enzyme has a half-life of 4.5 h at 26°C [Han 2019]
pH Optimum in Corynebacterium pekinense: 8 [Han 2019]
pH Range in Corynebacterium pekinense: 7 9 the enzyme shows more than 60% activity between pH 7.0 and 9.0 [Han 2019]

Protein in Corynebacterium glutamicum: studied in [Truffa-Bachi 1973, Yoshida 2010, Rastegari 2013]; ask (Q46133) (ATCC 21799, nucleotide sequence encoding the beta-subunit) [Jetten 1995]; lysC (P26512) (lysC (P26512): expression in Escherichia coli BL21-CodonPlus(DE3)-RIL cells with pET-26b(+) vector) [Yoshida 2007b]; lysC (P26512) [Lo 2009]; lysC (P26512) (gene lysC) [Viswanath 2016]; gene lysC [Dong 2016]
Natural substrates and products in Corynebacterium glutamicum: ATP + L-aspartate <=> ADP + 4-phospho-L-aspartate [Jetten 1995]; ATP + L-aspartate -> ADP + 4-phospho-L-aspartate [Yoshida 2007b, Lo 2009, Viswanath 2016, Dong 2016]
Substrates and products in Corynebacterium glutamicum: no isoenzymes [Jetten 1995]; ATP + L-aspartate -> ADP + 4-phospho-L-aspartate [Yoshida 2010]
Cofactors in Corynebacterium glutamicum: ATP [Viswanath 2016, Dong 2016]
Metals and ions in Corynebacterium glutamicum: Mg2+ [Yoshida 2007b]; Mg2+ (required) [Viswanath 2016, Dong 2016]
Inhibitors (-) in Corynebacterium glutamicum: L-lysine (concerted feedback inhibition with L-threonine) [Truffa-Bachi 1973]; completely resistant to inhibition by mixtures of L-lysine and threonine [Jetten 1995]; L-lysine (AK is inhibited moderately by Lys, the enzyme is inhibited dramatically by simultaneous addition of Lys and Thr, dimerization of the regulatory subunit induced by Thr binding is a key step in the inhibitory mechanism of AK; feedback inhibition, inhibits moderately, simultaneous addition of lysine and threonine inhibits dramatically) [Yoshida 2007b]; L-threonine (Thr alone has no effect on the inhibitory profile, the enzyme is inhibited dramatically by simultaneous addition of Lys and Thr; threonine alone has no effect, simultaneous addition of lysine and threonine inhibits dramatically) [Yoshida 2007b]; dimerization of the regulatory subunit by Thr binding is the critical step of inhibition [Yoshida 2007b]; L-lysine (enzyme is inhibited by lysine and threonine in a concerted manner: comparison of the crystal structures between inhibitory and active forms reveal that binding inhibitors causes a conformational change to a closed inhibitory form, and the interaction between the catalytic domain in the alpha subunit and beta subunit) [Yoshida 2010]; L-threonine (enzyme is inhibited by lysine and threonine in a concerted manner: comparison of the crystal structures between inhibitory and active forms reveal that binding inhibitors causes a conformational change to a closed inhibitory form, and the interaction between the catalytic domain in the alpha subunit and beta subunit) [Yoshida 2010]; L-lysine (feedback inhibition) [Viswanath 2016, Dong 2016]; L-methionine (feedback inhibition) [Viswanath 2016, Dong 2016]; L-threonine (feedback inhibition) [Viswanath 2016, Dong 2016]
Specific activity in Corynebacterium glutamicum: 0.034 µmol/min/mg [Jetten 1995]
Function in Corynebacterium glutamicum: malfunction (A 2fold increase in lysine production is observed by cloning of the ASK gene in Corynebacterium glutamicum rather than in Escherichia coli, due to the presence of lysine exporter channel which facilitates lysine extraction) [Rastegari 2013]; metabolism (lysine biosynthesis in Corynebacterium glutamicum starts from aspartate and aspartate kinase is the principal enzyme involved in the lysine biosynthesis metabolic pathway, regulatory key role of aspartate kinase) [Viswanath 2016]; metabolism (the enzyme catalyzes the first step of the biosynthesis of several amino acids, with L-isoleucine being the endproductof the pathway, overview. The enzyme is regulated by feedback inhibition, overview) [Dong 2016]
Variants in Corynebacterium glutamicum: E114A (changes in the inhibitory profile upon addition of Thr, monomer even with the addition of Thr) [Yoshida 2007b]; E114A (changes in the inhibitory profile upon addition of threonine, monomer even with the addition of Thr) [Yoshida 2007b]; F115A (changes in the inhibitory profile upon addition of Thr, pentamer or hexamer in the presence and in the absence of Thr) [Yoshida 2007b]; F115A (changes in the inhibitory profile upon addition of threonine, pentamer or hexamer in the presence and in the absence of Thr) [Yoshida 2007b]; G110A (mutant enzyme shows normal and negligible response to Thr and Lys, dimerized by Thr) [Yoshida 2007b]; G28A (changes in the inhibitory profile upon addition of Thr) [Yoshida 2007b]; G28A (changes in the inhibitory profile upon addition of threonine) [Yoshida 2007b]; K106A (mutant showing change in Lys response) [Yoshida 2007b]; M105A (mutant showing change in Lys response) [Yoshida 2007b]; N50A (mutant showing change in Lys response) [Yoshida 2007b]; Q49A (changes in the inhibitory profile upon addition of Thr, monomer even with the addition of Thr) [Yoshida 2007b]; Q49A (changes in the inhibitory profile upon addition of threonine, monomer even with the addition of Thr) [Yoshida 2007b]; T112A (changes in the inhibitory profile upon addition of Thr, monomer even with the addition of Thr) [Yoshida 2007b]; T112A (changes in the inhibitory profile upon addition of threonine, monomer even with the addition of Thr) [Yoshida 2007b]; V111A (changes in the inhibitory profile upon addition of Thr, pentamer or hexamer in the presence and in the absence of Thr) [Yoshida 2007b]; V111A (changes in the inhibitory profile upon addition of threonine, pentamer or hexamer in the presence and in the absence of Thr) [Yoshida 2007b]; V51A (mutant showing change in Lys response) [Yoshida 2007b]; D45A (the inhibition of CgAK by lysine is substantially reduced in D45A mutant) [Yoshida 2010]; S301F (the S301F mutant exhibits resistance to feedback inhibition by lysine and threonine, showing activity in the presence of both lysine and threonine) [Yoshida 2010]; site-directed mutagenesis is used to construct a mutant of the region coding for regulatory beta-subunit in the aspartate kinase by replacing the codon TCC-GTC to deregulate it from feedback inhibition, which results in improved L-lysine production. The mutant enzymes are resistant against S-(2-aminoethyl)-L-cysteine and feedback inhibition, phenotype, overview [Viswanath 2016]
Variants in Corynebacterium glutamicum: A279T (isolated from Corynebacterium glutamicum strain IWJ001, aspartate kinase mutant AKA279T is encoded by gene lysC1. The mutant enzymes is completely resistant to feed-back inhibition by L-threonine and L-lysine) [Dong 2016]
Subunits in Corynebacterium glutamicum: homodimer (regulatory subunit of an alpha2beta2-type AK, crystallography) [Yoshida 2007b]; homodimer (AKbeta is the regulatory subunit of the alpha2beta2 heterotetramer and contains two ACT domain motifs per monomer) [Yoshida 2007b]; The regulatory subunit of AK is a monomer in the absence of Thr but becomes a dimer by adding Thr [Yoshida 2007b]; heterotetramer (crystal structure, heterotetramer composed of two alpha subunits and two beta subunits) [Yoshida 2010]

References:
[Truffa-Bachi 1973] Truffa-Bachi, P. Microbial aspartokinases (1973), The Enzymes, 3rd Ed. (Boyer, P. D. , ed. ), 8, 509-553.
[Moir 1977] Moir, D.; Paulus, H. Properties and subunit structure of aspartokinase II from Bacillus subtilis VB217 (1977), J. Biol. Chem., 252, 4648-4654.
[Jetten 1995] Jetten, M.S.M.; Follettie, M.T.; Sinskey, A.J. Effect of different levels of aspartokinase on the lysine production by Corynebacterium lactofermentum (1995), Appl. Microbiol. Biotechnol., 43, 76-82.
[Heremans 1997] Heremans, B.; Jacobs, M. A mutant of Arabidopsis thaliana (L.) Heynh. with modified control of aspartate kinase by threonine (1997), Biochem. Genet., 35, 139-153.
[Kobashi 2001] Kobashi, N.; Nishiyama, M.; Yamane, H. Characterization of aspartate kinase III of Bacillus subtilis (2001), Biosci. Biotechnol. Biochem., 65, 1391-1394.
[Paris 2002] Paris, S.; Wessel, P.M.; Dumas, R. Overproduction, purification, and characterization of recombinant bifunctional threonine-sensitive aspartate kinase-homoserine dehydrogenase from Arabidopsis thaliana (2002), Protein Expr. Purif., 24, 105-110.
[Paris 2003] Paris, S.; Viemon, C.; Curien, G.; Dumas, R. Mechanism of control of Arabidopsis thaliana aspartate kinase-homoserine dehydrogenase by threonine (2003), J. Biol. Chem., 278, 5361-5366.
[Rognes 2003] Rognes, S.E.; Dewaele, E.; Aas, S.F.; Jacobs, M.; Frankard, V. Transcriptional and biochemical regulation of a novel Arabidopsis thaliana bifunctional aspartate kinase-homoserine dehydrogenase gene isolated by functional complementation of a yeast hom6 mutant (2003), Plant Mol. Biol., 51, 281-294.
[Kato 2004] Kato, C.; Kurihara, T.; Kobashi, N.; Yamane, H.; Nishiyama, M. Conversion of feedback regulation in aspartate kinase by domain exchange (2004), Biochem. Biophys. Res. Commun., 316, 802-808.
[Curien 2005] Curien, G.; Ravanel, S.; Robert, M.; Dumas, R. Identification of six novel allosteric effectors of Arabidopsis thaliana aspartate kinase-homoserine dehydrogenase isoforms. Physiological context sets the specificity (2005), J. Biol. Chem., 280, 41178-41183.
[Curien 2007] Curien, G.; Laurencin, M.; Robert-Genthon, M.; Dumas, R. Allosteric monofunctional aspartate kinases from Arabidopsis (2007), FEBS J., 274, 164-176.
[Yoshida 2007b] Yoshida, A.; Tomita, T.; Kurihara, T.; Fushinobu, S.; Kuzuyama, T.; Nishiyama, M. Structural Insight into concerted inhibition of alpha 2 beta 2-type aspartate kinase from Corynebacterium glutamicum (2007), J. Mol. Biol., 368, 521-536.
[Lo 2009] Lo, C.C.; Bonner, C.A.; Xie, G.; DSouza, M.; Jensen, R.A. Cohesion group approach for evolutionary analysis of aspartokinase, an enzyme that feeds a branched network of many biochemical pathways (2009), Microbiol. Mol. Biol. Rev., 73, 594-651.
[Yoshida 2010] Yoshida, A.; Tomita, T.; Kuzuyama, T.; Nishiyama, M. Mechanism of concerted inhibition of alpha2beta2-type hetero-oligomeric aspartate kinase from Corynebacterium glutamicum (2010), J. Biol. Chem., 285, 27477-27486.
[Ufaz 2011] Ufaz, S.; Shukla, V.; Soloveichik, Y.; Golan, Y.; Breuer, F.; Koncz, Z.; Galili, G.; Koncz, C.; Zilberstein, A. Transcriptional control of aspartate kinase expression during darkness and sugar depletion in Arabidopsis: involvement of bZIP transcription factors (2011), Planta, 233, 1025-1040.
[Rastegari 2013] Rastegari, H.; Chiani, M.; Akbarzadeh, A.; Cheraghi, S.; Saffari, Z.; Mehrabi, M.; Farhangi, A.; Ghassemi, S. Improvement in the production of L-lysine by overexpression of aspartokinase (ASK) in C. glutamicum ATCC 21799 (2013), Trop. J. Pharm. Res., 12, 51-56.
[Viswanath 2016] Viswanath, B.; Rajagopal, S.; Basha, P.; Rao, D.; Begum, P.; Rajakumari, D.; Razak, M. Enhancing the activity of aspartate kinase for an overproduction of L-lysine by Corynebacterium glutamicum (2016), Am. J. Biochem. Mol. Biol., 6, 33-44.
[Wang 2015] Wang, J.; Gao, D.; Yu, X.; Li, W.; Qi, Q. Evolution of a chimeric aspartate kinase for L-lysine production using a synthetic RNA device (2015), Appl. Microbiol. Biotechnol., 99, 8527-8536.
[Min 2015] Min, W.; Li, H.; Li, H.; Liu, C.; Liu, J. Characterization of Aspartate Kinase from Corynebacterium pekinense and the Critical Site of Arg169 (2015), Int. J. Mol. Sci., 16, 28270-28284.
[Dong 2016] Dong, X.; Zhao, Y.; Zhao, J.; Wang, X. Characterization of aspartate kinase and homoserine dehydrogenase from Corynebacterium glutamicum IWJ001 and systematic investigation of L-isoleucine biosynthesis (2016), J. Ind. Microbiol. Biotechnol., 43, 873-885.
[Clark 2015] Clark, T.J.; Lu, Y. Analysis of loss-of-function mutants in aspartate kinase and homoserine dehydrogenase genes points to complexity in the regulation of aspartate-derived amino acid contents (2015), Plant Physiol., 168, 1512-1526.
[Han 2018] Han, C.; Fang, L.; Liu, C.; Gao, Y.; Min, W. Construction of novel aspartokinase mutant A380I and its characterization by molecular dynamics simulation (2018), Molecules, 23, 3379 .
[Han 2019] Han, C.; Liu, S.; Liu, C.; Xie, X.; Fang, L.; Min, W. The mutant T379L of novel aspartokinase from Corynebacterium pekinense A combined experimental and molecular dynamics simulation study (2019), Process Biochem., 83, 77-85 .
[Gao 2019] Gao, Y.; Han, C.; Liu, C.; Wang, J.; Zhao, L.; Fang, L.; Min, W. Enzymatic characterization and molecular mechanism of a novel aspartokinase mutant M372I/T379W from Corynebacterium pekinense (2019), RSC Adv., 9, 21344-21354 .
[Wei 2020] Wei, Z.; Han, C.; Gao, Y.; Fan, Z.; Wang, Y.; Wang, Z.; Min, W. Construction and enzymatic characterization of novel aspartokinase mutant Y198N/D201M from Corynebacterium pekinense (2020), Sh. Kexue/Food Sci., 41, 127-133 .